4-(((6-((5-cyclopropyl-3-(2,6-dichlorophenyl)-4-isoxazolyl)methoxy)-2-(trifluoromethyl)-3-pyridinyl)methylamino)methyl)benzoic acid
Rattus norvegicus, Comparative Toxicogenomics Database, MeSH C000598201

Interactions in context:
- 4-(((6-((5-cyclopropyl-3-(2,6-dichlorophenyl)-4-isoxazolyl)methoxy)-2-(trifluoromethyl)-3-pyridinyl)methylamino)methyl)benzoic acid binds to and results in increased activity of NR1H4 protein (PMID 22918042)
